Carbon fixation in photosynthetic organisms in Natronomonas pharaonis
Subsystem of OptFlux repository model iOG654, a genome-scale metabolic model of Natronomonas pharaonis. It holds 1 reaction.
The model file names no subsystems; reactions are grouped by the subsystem or pathway that their identifiers have in BiGG, VMH, KEGG or MetaCyc, so a group may be only a fragment of its pathway.

1. 4.1.1.39 (R00024)
   D-Ribulose 1,5-bisphosphate + CO2 + H2O -> 2 3-Phospho-D-glycerate + 2 H+  (intracellular)